Apomorphine
Homo sapiens, Comparative Toxicogenomics Database, MeSH D001058

Apomorphine results in decreased expression of mRNA:
- BMPR1A, FURIN, HAMP (PMID 25633564)

Apomorphine results in increased expression of protein:
- AVP (PMID 16575035)
- GH1 (PMID 8889285)

Apomorphine results in decreased activity of protein:
- CYP1B1 (PMID 33814510)

Apomorphine results in increased secretion of protein:
- GH1 (PMID 993808)

Apomorphine results in decreased secretion of protein modified form:
- HAMP (PMID 25633564)

Apomorphine results in decreased expression of protein:
- PRL (PMID 8889285)

Interactions in context:
- Metoclopramide inhibits the reaction [Apomorphine results in increased expression of AVP protein] (PMID 16575035)
- Apomorphine inhibits the reaction [BMP6 protein results in increased expression of HAMP mRNA] (PMID 25633564)
- Apomorphine inhibits the reaction [BMP6 protein results in increased secretion of HAMP protein modified form] (PMID 25633564)
- Apomorphine binds to and results in increased activity of DRD1 protein (PMID 15985612)
- SCH 23390 inhibits the reaction [Apomorphine results in increased activity of DRD1 protein] (PMID 15985612)
- Apomorphine inhibits the reaction [IL6 protein results in increased expression of HAMP mRNA] (PMID 25633564)
- Apomorphine inhibits the reaction [Oxidopamine results in increased phosphorylation of JUN protein] (PMID 14599342)
- Apomorphine inhibits the reaction [SLC22A2 protein results in increased uptake of 4-(4-dimethylaminostyryl)-1-methylpyridinium] (PMID 21599003)

Effects on cell and tissue processes:
- Apomorphine inhibits the reaction [Oxidopamine results in increased apoptotic DNA fragmentation], in Brain, Cell Line, Tumor (PMID 14599342)
- Apomorphine inhibits the reaction [Oxidopamine results in increased apoptotic process], in Brain, Cell Line, Tumor (PMID 14599342)
